Regulated entity: EPHA10
Type: protein
Organism: Homo sapiens
Identifier: Q5JZY3
Protein name: Ephrin type-A receptor 10

Curated causal relations that act on it:
1. EPHA7 (Ephrin type-A receptor 7) up-regulates the activity of EPHA10 by phosphorylation.
  Evidence (PMID 27566654; Homo sapiens, MCF-7 cell): By using co-immunoprecipitation, we demonstrated physical interaction between kinase-deficient EPHA10 with kinase-sufficient EPHA7 receptor. we speculate that the kinase activity of EPHA7 cross-phosphorylates EPHA10.